Caption: The relationship between oxidative stress and the Nrf2 signaling pathway in astrocytes. ROS or compounds stimulate Nrf2 transcription into the nucleus and participate in the transcription of target genes. increased synthesis of enzymes such as HO-1, NQO1, GPx, and MRP1 counteract oxidative stress and regulate metabolism. Nrf2 is also involved in regulating inflammatory responses.
Paper: Crosstalk Between the Oxidative Stress and Glia Cells After Stroke: From Mechanism to Therapies. Ganggui Zhu, et al. Front Immunol. 2022;13:852416. PMC8913707, F3
Pathway figure: Crosstalk Between the Oxidative Stress and Glia Cells After Stroke: From Mechanism to Therapies
